iECUMN_1333: Transport Inner Membrane
Organism: Escherichia coli UMN026
6 reactions and 3 genes.

1. Tartrate facilitated transport periplasm
   L-tartrate [periplasm] <=> L-tartrate [cytosol]

2. 4 hydroxyphenylacetate transport in via proton symport periplasm
   4-Hydroxyphenylacetate [periplasm] + H+ [periplasm] => 4-Hydroxyphenylacetate [cytosol] + H+ [cytosol]
   Genes: ECUMN_4968

3. Aminoimidazole riboside facilitated transport periplasm
   Aminoimidazole-riboside [periplasm] <=> Aminoimidazole-riboside [cytosol]

4. L cystine uptake via ABC system periplasm, EC 3.6.3.21
   ATP [cytosol] + L Cystine [periplasm] + H2O [cytosol] => ADP [cytosol] + L Cystine [cytosol] + H+ [cytosol] + Phosphate [cytosol]

5. (S)-Propane-1,2-diol facilitated transport (periplasm)
   (S)-Propane-1,2-diol [periplasm] <=> (S)-Propane-1,2-diol [cytosol]
   Genes: pduF

6. Oxaloacetate transport via proton symport 2 H  periplasm
   2 H+ [periplasm] + Oxaloacetate [periplasm] => 2 H+ [cytosol] + Oxaloacetate [cytosol]
   Genes: dctA

Genes: ECUMN_4968, pduF, dctA